Organism: Frankia alni (strain DSM 45986 / CECT 9034 / ACN14a)

Member: Proteasome-associated ATPase, gene arc (FRAAL2869), UniProt Q0RLU1
  Function: ATPase which is responsible for recognizing, binding, unfolding and translocation of pupylated proteins into the bacterial 20S proteasome core particle. May be essential for opening the gate of the 20S proteasome via an interaction with its C-terminus, thereby allowing substrate entry and access to the site of proteolysis. Thus, the C-termini of the proteasomal ATPase may function like a 'key in a lock' to induce gate opening and therefore regulate proteolysis.
  Evidence for the pathway: by sequence model
Member: Pup--protein ligase, gene pafA (FRAAL2878), UniProt Q0RLT2, EC 6.3.1.19
  ATP + [prokaryotic ubiquitin-like protein]-L-glutamate + [protein]-L-lysine = ADP + phosphate + N(6)-([prokaryotic ubiquitin-like protein]-gamma-L-glutamyl)-[protein]-L-lysine.
  Function: Catalyzes the covalent attachment of the prokaryotic ubiquitin-like protein modifier Pup to the proteasomal substrate proteins, thereby targeting them for proteasomal degradation. This tagging system is termed pupylation. The ligation reaction involves the side-chain carboxylate of the C-terminal glutamate of Pup and the side-chain amino group of a substrate lysine.
  Evidence for the pathway: by sequence model
Member: Proteasome subunit alpha, gene prcA (FRAAL2874), UniProt Q0RLT6
  Regulation: The formation of the proteasomal ATPase ARC-20S proteasome complex, likely via the docking of the C-termini of ARC into the intersubunit pockets in the alpha-rings, may trigger opening of the gate for substrate entry. Interconversion between the open-gate and close-gate conformations leads to a dynamic regulation of the 20S proteasome proteolysis activity.
  Location: Cytoplasm
  Function: Component of the proteasome core, a large protease complex with broad specificity involved in protein degradation.
  Evidence for the pathway: by sequence model
Member: Proteasome subunit beta, gene prcB (FRAAL2873), UniProt Q0RLT7, EC 3.4.25.1
  Cleavage of peptide bonds with very broad specificity.
  Regulation: The formation of the proteasomal ATPase ARC-20S proteasome complex, likely via the docking of the C-termini of ARC into the intersubunit pockets in the alpha-rings, may trigger opening of the gate for substrate entry. Interconversion between the open-gate and close-gate conformations leads to a dynamic regulation of the 20S proteasome proteolysis activity.
  Location: Cytoplasm
  Evidence for the pathway: by sequence model
Member: Prokaryotic ubiquitin-like protein Pup, gene pup (FRAAL2871), UniProt Q0RLT9
  Function: Protein modifier that is covalently attached to lysine residues of substrate proteins, thereby targeting them for proteasomal degradation. The tagging system is termed pupylation.
  Evidence for the pathway: by sequence model

Pathway: proteasomal Pup-dependent pathway (protein degradation) in Frankia alni (strain DSM 45986 / CECT 9034 / ACN14a).
